Drug group: Dersimelagon
KEGG drug group DG03164

## Members
- D12147  Dersimelagon (USAN/INN)
- D12148  Dersimelagon phosphate (USAN); Dersimelagon phosphoric acid (JAN)
